MNXR176453: all-trans retinyl-ester hydrolase

Reaction: all-trans-retinol + a long-chain fatty acid = All-trans-Retinyl-Esters + H2O
Not balanced or not checked.
Compounds:
- all-trans-retinol (MNXM1363773; chebi:17336), C20H30O, charge 0, SMILES CC1=C(/C=C/C(C)=C/C=C/C(C)=C/CO)C(C)(C)CCC1
- a long-chain fatty acid (MNXM726854; metacycM:Long-Chain-Fatty-Acids), C13H24O2*, charge -1, SMILES [*]CCCCCCCCCCCCC(=O)[O-]
- All-trans-Retinyl-Esters (MNXM491203; seedM:cpd22351), C21H29O2*, charge 0, SMILES [*]C(=O)OC/C=C(C)/C=C/C=C(C)/C=C/C1=C(C)CCCC1(C)C
- H2O (WATER; mnx:WATER), H2O, charge 0, SMILES [H]O[H]
EC numbers: 3.1.1.1 (carboxylesterase)

The same reaction in each source database:
- ModelSEED rxn23012 (all-trans retinyl-ester hydrolase; RXN-12575.c): H2O + All-trans-Retinyl-Esters = H+ + Retinol + Long-Chain-Fatty-Acids
